Ortholog: MFS transporter, ACS family, vitamin H transporter
KEGG ortholog K29043
Symbol: VHT1
